Pathway figure: Physiological and Proteomic Analyses Indicate Delayed Sowing Improves Photosynthetic Capacity in Wheat Flag Leaves Under Heat Stress
Paper: Physiological and Proteomic Analyses Indicate Delayed Sowing Improves Photosynthetic Capacity in Wheat Flag Leaves Under Heat Stress. Liwei Fei, et al. Front Plant Sci. 2022;13:848464. PMC8988879, F7
Candidate Homo sapiens genes, from OCR of the figure and alias matching: FH

Caption: DEPs involvement photosynthetic were mapped in the metabolic pathway by KEGG analysis (red represents upregulated protein).
